Reaction: NAD+ + H2O + 3-Methoxy-4-hydroxyphenylglycolaldehyde <-> NADH + H+ + 3-Methoxy-4-hydroxymandelate (SABIO-RK)